Organism: Geotalea uraniireducens (strain Rf4) (Geobacter uraniireducens)

Sub-pathway: riboflavin from 2-hydroxy-3-oxobutyl phosphate and 5-amino-6-(D-ribitylamino)uracil
Step 1 of 2: 6,7-dimethyl-8-ribityllumazine synthase, gene ribH (Gura_2180), UniProt A5G3J9, EC 2.5.1.78
  (2S)-2-hydroxy-3-oxobutyl phosphate + 5-amino-6-(D-ribitylamino)uracil = 6,7-dimethyl-8-(1-D-ribityl)lumazine + phosphate + 2 H2O + H(+) [RHEA:26152]
  Function: Catalyzes the formation of 6,7-dimethyl-8-ribityllumazine by condensation of 5-amino-6-(D-ribitylamino)uracil with 3,4-dihydroxy-2-butanone 4-phosphate. This is the penultimate step in the biosynthesis of riboflavin.
  Evidence for the pathway: by sequence model

Pathway: riboflavin biosynthesis (cofactor biosynthesis) in Geotalea uraniireducens (strain Rf4) (Geobacter uraniireducens).
